Kinetic measurements of one enzymatic reaction
Homo sapiens: ribokinase (EC 2.7.1.15), RBKS (Q9H477). Source: Identification and characterization of human ribokinase and comparison of its properties with E. coli ribokinase and human adenosine kinase (PMID 17585908).
  - forward direction; tissue HT1080 cell; cofactor Mg2+, Phosphate; concentration(ATP) 0.005 M, concentration(Phosphate) 0.01 M, kcat/Km(D-Galactose) 80 M^-1 s^-1, concentration(Mg2+) 0.002 M
Sus scrofa: hexokinase (EC 2.7.1.1).
  - forward direction; rate law Michaelis-Menten; pH 8.1, 30 °C; Km(D-Galactose) 0.0002 M, concentration(ATP) 0.005 M, Vmax 3.167e-09 katal

Reaction: ATP + D-Galactose <-> ADP + D-Galactose 6-phosphate (SABIO-RK)